Ortholog: spermatogenesis-associated protein 2
KEGG ortholog K17595
Symbol: SPATA2

Pathways
- Necroptosis (map04217)

Functional classification
- KEGG Orthology (KO) > Brite Hierarchies > Protein families: metabolism > Protein phosphatases and associated proteins
- Protein phosphatases and associated proteins > Protein serine/threonine phosphatases > Phosphoprotein phosphatases (PPPs) > Protein phosphatase-1 > PP1-interacting proteins (PIPs)

Genes in model organisms
- Homo sapiens (human): SPATA2L, SPATA2
- Mus musculus (house mouse): Spata2, Spata2l
- Drosophila melanogaster (fruit fly): tamo
- Rattus norvegicus (rat): Spata2, Spata2L
- Danio rerio (zebrafish): spata2l, spata2

References
- Onisto M et al. Evidence for FSH-dependent upregulation of SPATA2 (spermatogenesis-associated protein 2). Biochem Biophys Res Commun 283:86-92 (2001) doi:10.1006/bbrc.2001.4754
- Minakhina S et al. Tamo selectively modulates nuclear import in Drosophila. Genes Cells 8:299-310 (2003) doi:10.1046/j.1365-2443.2002.00634.x
